A mathematical model (Homo sapiens)

Compartments: Whole_organism_blood (size 1) NCIT:C13413, BTO:0000089

Species
- Expanding_CAR-T_cells: symbol Expanding_CAR_T_cells; initial 10; CL:0000084; NCIT:C137999
- Tumor_cells: initial 900; CL:0001063; CL:0001201; CHEBI:144829

Reactions
1. Expanding_CAR-T_cell_proliferation: (nothing) => Expanding_CAR-T_cells
   modifier: Tumor_cells (raises the rate)
   rate = Whole_organism_blood * Rate_Law_for_Expanding_CAR_T_cell_proliferation(rho, Expanding_CAR_T_cells, Tumor_cells)
   GO:0042098
2. Expanding_CAR-T_cell_death: Expanding_CAR-T_cells => (nothing)
   rate = Whole_organism_blood * k_E * Expanding_CAR_T_cells
   GO:0008219
3. Tumor_cell_growth: (nothing) => Tumor_cells
   rate = Whole_organism_blood * Rate_Law_for_Tumor_cell_growth(g, Tumor_cells)
   GO:0008283
4. Tumor_cell_death: Tumor_cells => (nothing)
   modifier: Expanding_CAR-T_cells (raises the rate)
   rate = Whole_organism_blood * Rate_Law_for_Tumor_cell_death(d, Expanding_CAR_T_cells, Tumor_cells)
   GO:0008219

Functions
- Rate_Law_for_Tumor_cell_death(d, C_E, U) = d * C_E * U
- Rate_Law_for_Expanding_CAR_T_cell_proliferation(rho, C_E, U) = rho * C_E * U
- Rate_Law_for_Tumor_cell_growth(g, U) = g * U

Parameters
rho = 0.0018 d*#/ul; k_E = 0.16 1/d; g = 0.15 1/d; d = 0.00015 1/(d*#/ul)

This is Chaudhury2020 - Lotka-Volterra mathematical model of CAR-T cell and tumour kinetics (BioModels BIOMD0000001024).

Organism: Homo sapiens
Publication: PMID 33205434
Annotated as: NCIT:C15438, NCIT:C126102, DOID:0060058, DOID:1240, GO:0002837

This ordinary differential equation model of the cellular kinetics and pharmacodynamics of CAR-T cell therapy is described in the publication: Chaudhury, A., Zhu, X., Chu, L., Goliaei, A., June, C., Kearns, J. and Stein, A., 2020. Chimeric Antigen Receptor T Cell Therapies: A Review of Cellular Kinetic‐Pharmacodynamic Modeling Approaches. The Journal of Clinical Pharmacology, 60(S1). DOI: 10.1002/jcph.1691
Comment: This model is based on equations 4-5 from the manuscript.
Abstract: Chimeric antigen receptor T cell (CAR-T cell) therapies have shown significant efficacy in CD19+ leukemias and lymphomas. There remain many challenges and questions for improving next-generation CAR-T cell therapies, and mathematical modeling of CAR-T cells may play a role in supporting further development. In this review, we introduce a mathematical modeling taxonomy for a set of relatively simple cellular kinetic-pharmacodynamic models that describe the in vivo dynamics of CAR-T cell and their interactions with cancer cells. We then discuss potential extensions of this model to include target binding, tumor distribution, cytokine-release syndrome, immunophenotype differentiation, and genotypic heterogeneity.